DDX58: innate immunity interactions
Curated in InnateDB. Organism: Homo sapiens.

- ATG12 physically associates with DDX58 (RIG-I) (physical association). coimmunoprecipitation, epithelial cell, embryonic kidney cell line, PMID 17709747
- ATG5 physically associates with DDX58 (RIG-I) (physical association). coimmunoprecipitation, epithelial cell, embryonic kidney cell line, PMID 17709747
- DDX58 physically associates with CASP1 (physical association). anti bait coimmunoprecipitation, epithelial cell, bronchial epithelial cell line, PMID 23592984
- DDX58 physically associates with CASP9 (physical association). anti bait coimmunoprecipitation, head and neck squamous cell carcinoma cell line, PMID 23484008
- MAVS physically associates with DDX58 (physical association). anti bait coimmunoprecipitation, epithelial cell, embryonic kidney cell line, PMID 23843640
- Mavs and DDX58 physically associate with CC2D1A (physical association). anti tag coimmunoprecipitation, epithelial cell, embryonic kidney cell line, PMID 22833682
- PYCARD physically associates with DDX58 (physical association). anti bait coimmunoprecipitation, epithelial cell, bronchial epithelial cell line, PMID 23592984
- SEC14L1 physically associates with DDX58 (physical association). anti bait coimmunoprecipitation, epithelial cell, embryonic kidney cell line, PMID 23843640
- USP4 physically associates with DDX58 (physical association). anti bait coimmunoprecipitation, epithelial cell, cervical cancer cell line, PMID 23388719